# SMN complex (GEMIN5,4,3), SMN-independent intermediate

Organism: Homo sapiens

## Subunits
Probable ATP-dependent RNA helicase DDX20 (DDX20, UniProt Q9UHI6), EC 3.6.4.13. The SMN complex plays an essential role in spliceosomal snRNP assembly in the cytoplasm and is required for pre-mRNA splicing in the nucleus. It may also play a role in the metabolism of snoRNPs.
Gem-associated protein 4 (GEMIN4, UniProt P57678). The SMN complex plays a catalyst role in the assembly of small nuclear ribonucleoproteins (snRNPs), the building blocks of the spliceosome. Thereby, plays an important role in the splicing of cellular pre-mRNAs. Most spliceosomal snRNPs contain a common set of Sm proteins SNRPB, SNRPD1, SNRPD2, SNRPD3, SNRPE, SNRPF and SNRPG that assemble in a heptameric protein ring on the Sm site of the small nuclear RNA to form the core snRNP. In the cytosol, the Sm proteins SNRPD1, SNRPD2, SNRPE, SNRPF and SNRPG are trapped in an inactive 6S pICln-Sm complex by the chaperone CLNS1A that controls the assembly of the core snRNP. Dissociation by the SMN complex of CLNS1A from the trapped Sm proteins and their transfer to an SMN-Sm complex triggers the assembly of core snRNPs and their transport to the nucleus.
Gem-associated protein 5 (GEMIN5, UniProt Q8TEQ6). The SMN complex plays a catalyst role in the assembly of small nuclear ribonucleoproteins (snRNPs), the building blocks of the spliceosome. Thereby, plays an important role in the splicing of cellular pre-mRNAs. Most spliceosomal snRNPs contain a common set of Sm proteins SNRPB, SNRPD1, SNRPD2, SNRPD3, SNRPE, SNRPF and SNRPG that assemble in a heptameric protein ring on the Sm site of the small nuclear RNA to form the core snRNP. In the cytosol, the Sm proteins SNRPD1, SNRPD2, SNRPE, SNRPF and SNRPG are trapped in an inactive 6S pICln-Sm complex by the chaperone CLNS1A that controls the assembly of the core snRNP. Dissociation by the SMN complex of CLNS1A from the trapped Sm proteins and their transfer to an SMN-Sm complex triggers the assembly of core snRNPs and their transport to the nucleus. GEMIN5 acts as the snRNA-binding protein of the SMN complex.